Organism: Aeropyrum pernix (strain ATCC 700893 / DSM 11879 / JCM 9820 / NBRC 100138 / K1)

Sub-pathway: 5-phospho-alpha-D-ribose 1-diphosphate from D-ribose 5-phosphate (route I)
Step 1 of 1: Ribose-phosphate pyrophosphokinase, gene prs (APE_1834.1), UniProt Q9YAW0, EC 2.7.6.1
  D-ribose 5-phosphate + ATP = 5-phospho-alpha-D-ribose 1-diphosphate + AMP + H(+) [RHEA:15609]
  Cofactors: Mg(2+)
  Location: Cytoplasm
  Function: Involved in the biosynthesis of the central metabolite phospho-alpha-D-ribosyl-1-pyrophosphate (PRPP) via the transfer of pyrophosphoryl group from ATP to 1-hydroxyl of ribose-5-phosphate (Rib-5-P).
  Evidence for the pathway: by sequence model

Pathway: 5-phospho-alpha-D-ribose 1-diphosphate biosynthesis (metabolic intermediate biosynthesis) in Aeropyrum pernix (strain ATCC 700893 / DSM 11879 / JCM 9820 / NBRC 100138 / K1).
